2,5-dichloro-3-methyl-muconolactone (cpd22848) in ModelSEED biochemistry

formula C7H5Cl2O4, charge -1, mass 224.0; SMILES CC1=C(Cl)C(=O)OC1C(Cl)C(=O)[O-]; InChIKey SZWLKMNDJDVAHQ-UHFFFAOYSA-M

MetaCyc CPD-10851

Formed in:
- H+ + 2,5-dichloro-3-methyl-muconate <=> 2,5-dichloro-3-methyl-muconolactone (rxn20856)
- 3,6-dichloro-3a-methyl-dihydro-3H-furo[3,2-b]furan-2,5-dione => H+ + 2,5-dichloro-3-methyl-muconolactone (rxn47416)
Consumed in:
- 2,5-dichloro-3-methyl-muconolactone <=> H+ + Cl- + 2-chloro-3-methyl-dienelactone (rxn20859)